A KEGG ortholog group

The ortholog described above: uncharacterized protein
KEGG ortholog K09135
